Pentose phosphate pathway in Aspergillus niger

Class: Carbohydrate degradation

Sub-pathway: D-ribulose 5-phosphate from D-glucose 6-phosphate (oxidative stage)
Step 1 of 3: Glucose-6-phosphate 1-dehydrogenase, gene gsdA, UniProt P48826, EC 1.1.1.49
  D-glucose 6-phosphate + NADP(+) = 6-phospho-D-glucono-1,5-lactone + NADPH + H(+) [RHEA:15841]
  Evidence for the pathway: curator inference
